MetaCyc pathway: L-methionine biosynthesis III

5 reactions in ModelSEED biochemistry, ordered through shared intermediates.

1. rxn01303 | Acetyl-CoA:L-homoserine O-acetyltransferase | Acetyl-CoA + L-Homoserine => CoA + O-Acetyl-L-homoserine | EC 2.3.1.31
2. rxn00952 | O-acetyl-L-homoserine:hydrogen sulfide S-(3-amino-3-carboxypropyl)transferase | H2S + O-Acetyl-L-homoserine => Acetate + Homocysteine | EC 2.5.1.49, 4.2.99.10
3. rxn00693 | 5-Methyltetrahydrofolate:L-homocysteine S-methyltransferase | Homocysteine + 5-Methyltetrahydrofolate => L-Methionine + Tetrahydrofolate | EC 2.1.1.13
4. rxn19900 | tetrahydropteroyltriglutamate methyltransferase | Homocysteine + 5-Methyltetrahydropteroyltri-L-glutamate => L-Methionine + tetrahydropteroyl tri-L-glutamate | EC 2.1.1.14
5. rxn45139 | unnamed reaction | Homocysteine + 5-METHYL-THF-GLU-N <=> L-Methionine + THF-GLU-N | EC 2.1.1.13

Classes: L-methionine De Novo Biosynthesis; L-methionine Biosynthesis; Proteinogenic Amino Acid Biosynthesis; Amino Acid Biosynthesis

Contained in: superpathway of L-methionine biosynthesis (by sulfhydrylation)

Contains: L-homocysteine biosynthesis